Organism: Saccharomyces cerevisiae S288C
EC: 3.1.3.48
General function: regulation of sporulation
Specific function: Major phosphatase responsible for tyrosine dephosphorylation of MAP kinases FUS3 and HOG1 to inactivate their activity; it also has important roles, along with MSG5, in the inactivation of FUS3 following pheromone stimulation.

Pathways:
Stress-activated signalling pathways: cell wall stress test 1 (PW007861); Stress-activated signalling pathways: high osmolarity test 1 (PW002773); Stress-activated signalling pathways: pheromone stress test 1 (PW012843); Stress-activated signalling pathways: starvation test 1 (PW003483)

Gene Ontology:
Function: protein tyrosine phosphatase activity; protein dephosphorylation; inactivation of MAPK activity involved in osmosensory signaling pathway; regulation of sporulation; inactivation of MAPK activity involved in conjugation with cellular fusion; nucleus; cytoplasm; regulation of protein localization

Protein: Tyrosine-protein phosphatase 3 (PTP3, YER075C, UniProt P40048); also called Protein-tyrosine phosphatase 3, PTPase 3